C6orf165: innate immunity interactions
Curated in InnateDB. Organism: Homo sapiens.

- AES interacts with C6orf165 (physical association). two hybrid, PMID 25416956